Organism: Homo sapiens

Regulation collected from pathway and interaction resources:
- TGFBR1 (TGF-beta receptor type-1) acts on [this gene product] [HPRD, PhosphoPoint; PMID 15761153]
- AR (Androgen receptor) regulates transcription of [this gene product] [HTRIdb; PMID 20610535]
- CTNNB1 (Catenin beta-1) induces transcription of [this gene product] [TFactS; PMID 11691783]
- E2F4 (Transcription factor E2F4) regulates transcription of [this gene product] [HTRIdb; PMID 17531812]
- FOXP3 (Forkhead box protein P3) regulates transcription of [this gene product] [HTRIdb; PMID 20554955]
- Binding partners, no direction known: RB1 [HPRD, SPIKE; PMID 9566959, 16189514]

Intercellular roles and location: intracellular

Target: ENC1
Identifier: O14682
Protein name: Ectoderm-neural cortex protein 1